# Nax cation channel complex, SCN3B-SCN4B variant
Type: complex
Organism: Homo sapiens
Identifier: SIGNOR-C584
Members: SCN7A, SCN4B, SCN3B

Curated causal relations that act on it:
DLG4 (MAGUK scaffold protein DLG4) up-regulates the quantity of Nax cation channel complex, SCN3B-SCN4B variant (complex) by binding.
  Evidence (PMID 25961826; Homo sapiens, neuron): Furthermore, we demonstrated that Nax bound to postsynaptic density protein 95 (PSD95) through its PSD95/Disc-large/ZO-1 (PDZ)-binding motif at the C-terminus in neurons. The interaction between Nax and PSD95 may be involved in promoting the surface expression of Nax channels because the depletion of endogenous PSD95 resulted in a decrease in Nax at the plasma membrane. These results indicated, for the first time, that Nax functions as a [Na+]-sensitive Na channel in neurons as well as in glial cells.

SCN3B (Sodium channel regulatory subunit beta-3) is a component of Nax cation channel complex, SCN3B-SCN4B variant (complex).
  Evidence (PMID 22992729; Homo sapiens, neuron): Voltage-gated Na(+) channels in the brain are composed of a single pore-forming α subunit, one non-covalently linked β subunit (β1 or β3), and one disulfide-linked β subunit (β2 or β4). The final step in Na(+) channel biosynthesis in central neurons is concomitant α-β2 disulfide linkage and insertion into the plasma membrane. Consistent with this, Scn2b (encoding β2) null mice have reduced Na(+) channel cell surface expression in neurons, and action potential conduction is compromised.

SCN4B (Sodium channel regulatory subunit beta-4) is a component of Nax cation channel complex, SCN3B-SCN4B variant (complex).
  Evidence (PMID 22992729; Homo sapiens, neuron): Voltage-gated Na(+) channels in the brain are composed of a single pore-forming α subunit, one non-covalently linked β subunit (β1 or β3), and one disulfide-linked β subunit (β2 or β4). The final step in Na(+) channel biosynthesis in central neurons is concomitant α-β2 disulfide linkage and insertion into the plasma membrane. Consistent with this, Scn2b (encoding β2) null mice have reduced Na(+) channel cell surface expression in neurons, and action potential conduction is compromised.

SCN7A (Sodium channel protein type 7 subunit alpha) is a component of Nax cation channel complex, SCN3B-SCN4B variant (complex).
  Evidence (PMID 22992729; Homo sapiens, neuron): Voltage-gated Na(+) channels in the brain are composed of a single pore-forming α subunit, one non-covalently linked β subunit (β1 or β3), and one disulfide-linked β subunit (β2 or β4). The final step in Na(+) channel biosynthesis in central neurons is concomitant α-β2 disulfide linkage and insertion into the plasma membrane. Consistent with this, Scn2b (encoding β2) null mice have reduced Na(+) channel cell surface expression in neurons, and action potential conduction is compromised.